xiongshao
Oryctolagus cuniculus, Comparative Toxicogenomics Database, MeSH C528128

Interactions in context:
- xiongshao inhibits the reaction [Dietary Fats results in increased expression of and results in increased secretion of CRP protein] (PMID 19802540)
- [xiongshao co-treated with huanglian] affects the expression of IL6 protein (PMID 22160946)
- xiongshao inhibits the reaction [Dietary Fats results in increased expression of MPO protein] (PMID 26453564)
- [xiongshao co-treated with huanglian] affects the expression of SELP protein (PMID 22160946)
- [xiongshao co-treated with huanglian] affects the expression of SERPINE1 protein (PMID 22160946)
- xiongshao inhibits the reaction [Dietary Fats results in increased expression of VEGFA protein] (PMID 19802540)
- xiongshao inhibits the reaction [Dietary Fats results in increased expression of VWF protein] (PMID 19802540)

Effects on cell and tissue processes:
- xiongshao inhibits the reaction [Dietary Fats affects cholesterol homeostasis], in Serum (PMID 19802540, 26453564)
- xiongshao inhibits the reaction [Dietary Fats affects cholesterol homeostasis], in Aorta, Thoracic (PMID 26453564)
- xiongshao inhibits the reaction [Dietary Fats results in increased positive regulation of cholesterol biosynthetic process], in Serum (PMID 26453564)
- xiongshao inhibits the reaction [Dietary Fats results in increased positive regulation of cholesterol biosynthetic process], in Aorta, Thoracic (PMID 26453564)
